A human disease entry

[Genes]
GDD1/TMEM16E (anoctamin 5)

[Pathways]
Efferocytosis (hsa04148)

[Networks]
Efferocytosis (nt06535)

This disease is Gnathodiaphyseal dysplasia.
KEGG disease H00498
Category: Musculoskeletal disease

Gnathodiaphyseal dysplasia is a rare skeletal syndrome with autosomal dominant inheritance. It is characterized by cemento-osseous lesions of the jawbone, bone fragility, and sclerosis of tubular bones. Missense mutations of GDD1, which shows homology to TMEM16E, were identified.

[Classification]
Human diseases in ICD-11 classification > 20 Developmental anomalies > Multiple developmental anomalies or syndromes > LD24  Syndromes with skeletal anomalies as a major feature
Pathway-based classification of diseases > Cellular process > nt06535  Efferocytosis

[Cross-references]
ICD-11: LD24.2Y
MeSH: C536039
OMIM: 166260

[References]
Riminucci M et al. Gnathodiaphyseal dysplasia: a syndrome of fibro-osseous lesions of jawbones, bone fragility, and long bone bowing. J Bone Miner Res 16:1710-8 (2001) doi:10.1359/jbmr.2001.16.9.1710
Tsutsumi S et al. The novel gene encoding a putative transmembrane protein is mutated in gnathodiaphyseal dysplasia (GDD). Am J Hum Genet 74:1255-61 (2004) doi:10.1086/421527
Mizuta K et al. Molecular characterization of GDD1/TMEM16E, the gene product responsible for autosomal dominant gnathodiaphyseal dysplasia. Biochem Biophys Res Commun 357:126-32 (2007) doi:10.1016/j.bbrc.2007.03.108
